Reaction: 2-demethylmenaquinone-13 (MNXM17202) + H(+) (MNXM1) + NADPH (MNXM738702) = NADP(+) (MNXM5) + 2-demethylmenaquinol-13 (MNXM8526)
Mass and charge balanced.

The same reaction in each source database:
- ModelSEED: NADPH + H+ + DMK-13 = NADP + DMKH2-13

Names: quinone reductase; DT-diaphorase; NAD(P)H dehydrogenase; NAD(P)H dehydrogenase (quinone); NAD(P)H menadione reductase; NAD(P)H-quinone dehydrogenase; NAD(P)H-quinone oxidoreductase; NAD(P)H2 dehydrogenase (quinone); NAD(P)H: (quinone-acceptor)oxidoreductase; NAD(P)H: menadione oxidoreductase; NAD(P)H:(quinone-acceptor) oxidoreductase; NAD(P)H:quinone oxidoreductase; NADH-menadione reductase; NQO1; NQOR-RXN.c.metaexp.CPD-12122_CPD-9971_NADP_NADPH; QR1; dehydrogenase, reduced nicotinamide adenine dinucleotide (phosphate, quinone); diaphorase; flavoprotein NAD(P)H-quinone reductase; menadione oxidoreductase; menadione reductase; naphthoquinone reductase; p-benzoquinone reductase; phylloquinone reductase; reduced NAD(P)H dehydrogenase; reduced nicotinamide-adenine dinucleotide (phosphate) dehydrogenase; viologen accepting pyridine nucleotide oxidoreductase; vitamin K reductase; vitamin-K reductase; NQOR-RXN.d.metaexp.CPD-12122_CPD-9971_NADP_NADPH
EC numbers: 1.6.5.2 (NAD(P)H dehydrogenase (quinone))
Source identifiers: ModelSEED rxn36808, ModelSEED rxn36884
MetaNetX MNXR182048
